# cilia- and flagella-associated protein 68
KEGG ortholog K28053
Symbol: CFAP68

Functional classification
  KEGG Orthology (KO) > Brite Hierarchies > Protein families: signaling and cellular processes > Cilium and associated proteins
  Cilium and associated proteins > Motile cilia and associated proteins > Sperm associated proteins

Genes in model organisms
  Homo sapiens (human): CFAP68
  Mus musculus (house mouse): Cfap68
  Rattus norvegicus (rat): Cfap68
  Danio rerio (zebrafish): cfap68

References
  Gui M et al. SPACA9 is a lumenal protein of human ciliary singlet and doublet microtubules. Proc Natl Acad Sci U S A 119:e2207605119 (2022) PMID:36191189
